Reaction: Urdamycinone F <=> Aquayamycin + H2O
KEGG reaction R06665

## Equation
Urdamycinone F <=> Aquayamycin + H2O

## Compounds
  H2O (C00001, H2O)
  Urdamycinone F (C12410, C25H28O11)
  Aquayamycin (C12412, C25H26O10)

## Substrate-product pairs
  Urdamycinone F / Aquayamycin (RC01670)

## Pathways
  Biosynthesis of type II polyketide products (map01057)
  Biosynthesis of secondary metabolites (map01110)
